Reaction: NAD+ + 4-Deoxy-D-sorbitol <-> NADH + H+ + 4-Deoxy-D-fructose (SABIO-RK)

Ovis aries: L-iditol 2-dehydrogenase (EC 1.1.1.14).
  4-Deoxy-D-sorbitol + NAD+ => NADH + 4-Deoxy-D-fructose + H+; rate law Michaelis-Menten; pH 8, 30 °C; concentration(4-Deoxy-D-sorbitol) 0 to 0.528 M, concentration(NAD+) 0.002 M, kcat 2.15 ± 0.1833 s^-1, Km(4-Deoxy-D-sorbitol) 0.0264 ± 0.0057 M, kcat/Km(4-Deoxy-D-sorbitol) 81.67 ± 8.333 M^-1 s^-1